Pathway figure: Representative long non-coding RNAs (lncRNAs) in diffuse large B-cell lymphoma (DLBCL)
Paper: Long Non-Coding RNAs in Diffuse Large B-Cell Lymphoma. Kasper Thystrup Karstensen, et al. Noncoding RNA. 2021 Mar;7(1):1. PMC7838888, F1
Text mining of the figure suggests these Homo sapiens genes: MYC, FIRRE, MALAT1, DBH-AS1, BUD13, AFAP1-AS1, UCA1, AGAP2-AS1, XIST, SNHG12

Caption: Representative long non-coding RNAs (lncRNAs) in diffuse large B-cell lymphoma (DLBCL). (A) The p53-activated PANDA inhibits cell growth through inactivation of the MAPK/ERK pathway. (B) The MYC-activated FIRRE activates the Wnt/β-catenin signaling pathway to facilitate DLBCL cell growth. (C) The lncRNA DBH-AS1 controls the translation of fibronectin 1 (FN1) through binding to the RNA-binding protein, BUD13. (D) Many lncRNAs have been suggested to function as miRNA sponges to sequester miR-195.
